One subsystem of iECSE_1348, a genome-scale metabolic model of Escherichia coli SE11: 9 reactions and 8 genes.

1. 4 hydroxyphenylacetate 3 monooxygenase nadh, EC 1.14.14.9
   4-Hydroxyphenylacetate + H+ + NADH + O2 → 3-4-Dihydroxyphenylacetate + H2O + NAD+  (cytosol)
   Genes: ECSE_4620 or ECSE_4621
   MetaNetX MNXR95019

2. 3 4 dihydroxyphenylacetate 2 3 dioxygenase, EC 1.13.11.15
   3-4-Dihydroxyphenylacetate + O2 → 2-Hydroxy-5-carboxymethylmuconate-Semialdehyde + H+  (cytosol)
   Genes: ECSE_4627
   Rhea 15635, 15633; KEGG R03303; MetaNetX MNXR94835

3. 4 carboxy 2 hydroxymuconate 6 semialdehyde dehydrogenase, EC 1.1.1.312, 1.2.1.60
   2-Hydroxy-5-carboxymethylmuconate-Semialdehyde + H2O + NAD+ → 5-Carboxymethyl-2-hydroxymuconate + 2 H+ + NADH  (cytosol)
   Genes: ECSE_4628
   Rhea 15682, 15681; KEGG R04418; MetaNetX MNXR94997

4. 5 carboxymethyl 2 hydroxymuconate delta isomerase, EC 5.3.3.10
   5-Carboxymethyl-2-hydroxymuconate → 5-Carboxy-2-oxohept-3-enedioate  (cytosol)
   Genes: ECSE_4626
   KEGG R04379; MetaNetX MNXR142618

5. 5 carboxy 2 oxohept 3 enedioate decarboxylation
   5-Carboxy-2-oxohept-3-enedioate + H+ → 2-Hydroxyhepta-2-4-dienedioate + CO2  (cytosol)
   Genes: ECSE_4629
   MetaNetX MNXR142617

6. 2hh24dd hydratase
   2-Hydroxyhepta-2-4-dienedioate + H2O → 4-Hydroxy-2-ketopimelate  (cytosol)
   Genes: ECSE_4625
   MetaNetX MNXR94799

7. 4h2kpi Lyase, EC 4.1.2.52
   4-Hydroxy-2-ketopimelate → Pyruvate + Succinic semialdehyde  (cytosol)
   Genes: ECSE_4624
   Rhea 25788, 25791; KEGG R01645; MetaNetX MNXR95000

8. 4 hydroxyphenylacetate 3 monooxygenase FADH2, EC 1.14.14.9
   4-Hydroxyphenylacetate + FADH2 + O2 → 3-4-Dihydroxyphenylacetate + FAD + H2O  (cytosol)
   Genes: ECSE_4621
   MetaNetX MNXR95018

9. FAD reductase, EC 1.5.1.37, 1.5.1.36, 1.5.1.45
   FAD + H+ + NADH → FADH2 + NAD+  (cytosol)
   Genes: ECSE_4620
   Rhea 30150, 30149; KEGG R09748; MetaNetX MNXR99215

Subsystem: 4 hydroxyphenylacetate catabolism